Tosylphenylalanyl Chloromethyl Ketone
Mus musculus, Comparative Toxicogenomics Database, MeSH D014108

Tosylphenylalanyl Chloromethyl Ketone results in increased expression of mRNA:
- Gclc, Gclm, Nqo1 (PMID 22851183)

Tosylphenylalanyl Chloromethyl Ketone affects the activity of protein:
- Rela (PMID 18706406)

Tosylphenylalanyl Chloromethyl Ketone results in decreased expression of protein:
- Trp53 (PMID 11536013)

Interactions in context:
- Tosylphenylalanyl Chloromethyl Ketone inhibits the reaction [lipopolysaccharide, Escherichia coli O111 B4 results in decreased expression of ABCA1 mRNA] (PMID 12010990)
- Tosylphenylalanyl Chloromethyl Ketone inhibits the reaction [Tunicamycin inhibits the reaction [Tretinoin results in increased activity of ALPL protein]] (PMID 10567916)
- Tosylphenylalanyl Chloromethyl Ketone inhibits the reaction [Lipopolysaccharides results in increased expression of CCL2 protein] (PMID 18706406)
- Tosylphenylalanyl Chloromethyl Ketone inhibits the reaction [CPG-oligonucleotide results in increased expression of CXCL8] (PMID 22595112)
- Tosylphenylalanyl Chloromethyl Ketone inhibits the reaction [lipopolysaccharide, Escherichia coli O111 B4 results in increased expression of IL1B mRNA] (PMID 12010990)
- Tosylphenylalanyl Chloromethyl Ketone inhibits the reaction [Lipopolysaccharides results in increased expression of IL6 protein] (PMID 10814840, 15601679, 18706406)
- Tosylphenylalanyl Chloromethyl Ketone inhibits the reaction [manganese chloride promotes the reaction [Lipopolysaccharides results in increased expression of IL6 protein]] (PMID 15601679)
- NFE2L2 protein affects the susceptibility to Tosylphenylalanyl Chloromethyl Ketone (PMID 22851183)
- Tosylphenylalanyl Chloromethyl Ketone inhibits the reaction [Lipopolysaccharides results in increased localization of [RELA protein co-treated with NFKB1 protein]] (PMID 11094054)
- Tosylphenylalanyl Chloromethyl Ketone inhibits the reaction [TNF protein results in increased expression of NFKB1 protein] (PMID 10416616)
- Tosylphenylalanyl Chloromethyl Ketone inhibits the reaction [Lipopolysaccharides results in increased phosphorylation of and results in increased degradation of NFKBIA protein] (PMID 18449507, 18666753)
- Tosylphenylalanyl Chloromethyl Ketone inhibits the reaction [Platelet Activating Factor results in increased degradation of NFKBIA protein] (PMID 10921504)
- Tosylphenylalanyl Chloromethyl Ketone inhibits the reaction [TNF protein results in increased degradation of NFKBIA protein] (PMID 9580637)
- Tosylphenylalanyl Chloromethyl Ketone inhibits the reaction [Lipopolysaccharides results in increased expression of NOS2 mRNA] (PMID 18449507)
- Tosylphenylalanyl Chloromethyl Ketone inhibits the reaction [Lipopolysaccharides results in increased expression of NOS2 protein] (PMID 18449507)
- Tosylphenylalanyl Chloromethyl Ketone inhibits the reaction [manganese chloride promotes the reaction [Lipopolysaccharides results in increased expression of NOS2 protein]] (PMID 15601679)
- Tosylphenylalanyl Chloromethyl Ketone inhibits the reaction [Lipopolysaccharides results in increased expression of PTGS2 mRNA] (PMID 18449507)
- Tosylphenylalanyl Chloromethyl Ketone inhibits the reaction [Lipopolysaccharides results in increased expression of PTGS2 protein] (PMID 18449507)
- Tosylphenylalanyl Chloromethyl Ketone inhibits the reaction [Tetradecanoylphorbol Acetate results in increased expression of PTGS2 protein] (PMID 17944529)
- Tosylphenylalanyl Chloromethyl Ketone inhibits the reaction [TNF protein results in increased expression of PTGS2 mRNA] (PMID 9580637)
- Tosylphenylalanyl Chloromethyl Ketone inhibits the reaction [TNF protein results in increased expression of RELA protein] (PMID 10416616)
- Tosylphenylalanyl Chloromethyl Ketone inhibits the reaction [lipopolysaccharide, Escherichia coli O111 B4 results in decreased expression of SCARB1 mRNA] (PMID 12010990)
- Tosylphenylalanyl Chloromethyl Ketone inhibits the reaction [Lipopolysaccharides results in increased expression of TNF protein] (PMID 15601679, 18706406)
- Tosylphenylalanyl Chloromethyl Ketone inhibits the reaction [manganese chloride promotes the reaction [Lipopolysaccharides results in increased expression of TNF protein]] (PMID 15601679)

Effects on cell and tissue processes:
- Tosylphenylalanyl Chloromethyl Ketone results in increased negative regulation of serine-type peptidase activity, in Odontoblasts, Cell Line (PMID 22595112)
